# HAL
Organism: Homo sapiens
Identifier: P42357
Protein name: Histidine ammonia-lyase

Regulation collected from pathway and interaction resources:
FOXO1 (Forkhead box protein O1) induces transcription of HAL [TFactS; PMID 16492665]

Intercellular roles and location: intracellular